Disease: Nanophthalmos
KEGG disease H02172
Category: Congenital malformation

Nanophthalmos is a disorder characterized by phenotypically small but structurally normal eyes. Nanophthalmos may present as a sporadic or familial disorder, with autosomal-dominant or recessive inheritance. To date, some genes and loci have been implicated in familial forms of nanophthalmos.

[Genes]
- (NNO2) MFRP (membrane frizzled-related protein)
- (NNO4) TMEM98 (transmembrane protein 98)

[Classification]
- Human diseases in ICD-11 classification > 20 Developmental anomalies > Structural developmental anomalies primarily affecting one body system > Structural developmental anomalies of the eye, eyelid or lacrimal apparatus > LA10  Structural developmental anomalies of ocular globes

[Cross-references]
- ICD-11: LA10.0
- MeSH: C563983 C563700 C567498
- OMIM: 600165 609549 615972

[References]
- Carricondo PC et al. Nanophthalmos: A Review of the Clinical Spectrum and Genetics. J Ophthalmol 2018:2735465 (2018) doi:10.1155/2018/2735465
- Ayala-Ramirez R et al. A new autosomal recessive syndrome consisting of posterior microphthalmos, retinitis pigmentosa, foveoschisis, and optic disc drusen is caused by a MFRP gene mutation. Mol Vis 12:1483-9 (2006) PMID:17167404 [NNO2]
- Awadalla MS et al. Mutation in TMEM98 in a large white kindred with autosomal dominant nanophthalmos linked to 17p12-q12. JAMA Ophthalmol 132:970-7 (2014) PMID:24852644 [NNO4]
